Possible Homo sapiens genes, matched automatically to the figure's text: DDB1, RBX1, DTL, CCND1, CDC42, CCNE2, CDK4, CDK6, FLI1, MACC1, UHRF2, HGF, DNMT3A, MAPK7, IRS1, FBXW7, PTEN, IGF1, CCKBR, RHOB, MIF, RAB22A, SNX1, APC, CTNNB1
Possible Mus musculus genes, matched automatically to the figure's text: Ddb1, Rbx1, Dtl, Ccnd1, Cdc42, Ccne2, Cdk4, Cdk6, Fli1, Macc1, Uhrf2, Hgf, Dnmt3a, Mapk7, Fbxw7, Pten, Cckbr, Rhob, Mif, Rab22a, Snx1, Apc, Ctnnb1

Caption: MetaCore pathway analysis of fatty-acid binding protein 6 (FABP6) co-expressed differentially expressed genes (DEGs) in colorectal cancer patient databases. FABP6 co-expressed genes in colorectal cancer from TCGA databases were acquired and identified by Venn diagram analysis. These 243 genes were further exported to the MetaCore pathway analysis tool to identify gene networks and signaling pathways. The “role of microRNAs in cell proliferation in CRC” was identified as one of the top three enriched pathways in the formation of CRC. The network suggested that the differential expression of microRNAs will lead to colorectal cancer cell progression. B, binding; CM, covalent modification; +p, phosphorylation; T, transformation; Tn, transport; Z, catalysis; TR, transcription regulation; IE, influence on expression; GR, group relation; CS, complex subunit. A green arrow represents (positive) activation of the process. A red arrow represents (negative) inhibition of the process. A gray arrow represents an unspecified process.
Paper: Expression Profiles and Prognostic Value of FABPs in Colorectal Adenocarcinomas. Fidelia Berenice Prayugo, et al. Biomedicines. 2021 Oct;9(10):1460. PMC8533171, F8
Pathway figure: Expression Profiles and Prognostic Value of FABPs in Colorectal Adenocarcinomas
